Organism: Drosophila melanogaster

Receptors in cell-cell communication lists:
1. babo (Receptor protein serine/threonine kinase babo): listed by FlyPhoneDB, FlyPhoneDB2; TGF beta signaling pathway; high rank; annotation
2. dally (Division abnormally delayed protein): listed by FlyPhoneDB, FlyPhoneDB2; WNT signaling pathway; high rank; annotation; HEDGEHOG signaling pathway
3. put (Receptor protein serine/threonine kinase put): listed by FlyPhoneDB, FlyPhoneDB2; TGF beta signaling pathway; high rank; annotation
4. sax: listed by FlyPhoneDB, FlyPhoneDB2; TGF beta signaling pathway; high rank; annotation
5. tkv: listed by FlyPhoneDB, FlyPhoneDB2; TGF beta signaling pathway; high rank; annotation
6. wit: listed by FlyPhoneDB, FlyPhoneDB2; TGF beta signaling pathway; high rank; annotation
7. Appl (Amyloid-beta-like protein): listed by FlyPhoneDB2; other; moderate rank; prediction
8. CG12159: listed by FlyPhoneDB2; other; low rank; prediction
9. CG1371: listed by FlyPhoneDB2; other; low rank; prediction
10. CG15760: listed by FlyPhoneDB2; other; low rank; prediction
11. CG31183: listed by FlyPhoneDB2; other; low rank; prediction
12. Cad86C (Cadherin-86C): listed by FlyPhoneDB2; other; low rank; prediction
13. Delta (Neurogenic locus protein delta): listed by FlyPhoneDB2; other; low rank; prediction
14. Nepl6: listed by FlyPhoneDB2; other; low rank; prediction
15. Pal1 (Peptidyl-alpha-hydroxyglycine alpha-amidating lyase 1): listed by FlyPhoneDB2; other; low rank; prediction
16. Ret: listed by FlyPhoneDB2; other; moderate rank; prediction
17. Sdc (Syndecan): listed by FlyPhoneDB2; other; moderate rank; prediction
18. egr (Tumor necrosis factor family member eiger): listed by FlyPhoneDB2; other; low rank; prediction
19. flz (Serine protease filzig): listed by FlyPhoneDB2; other; moderate rank; prediction
20. htl (Fibroblast growth factor receptor homolog 1): listed by FlyPhoneDB2; other; low rank; prediction
21. pip (Uronyl 2-sulfotransferase homolog pip): listed by FlyPhoneDB2; other; low rank; prediction
22. sog (Dorsal-ventral patterning protein Sog): listed by FlyPhoneDB2; other; low rank; prediction
23. sws (Neuropathy target esterase sws): listed by FlyPhoneDB2; other; low rank; prediction

Ligand: dpp
Protein name: Protein decapentaplegic